Trh (MGI:MGI:98823)
GO-CAM causal activity model. Organism: Mus musculus.

Annotated activities:
- Trh acts causally upstream of or within adult walking behavior [genetic interaction: PMID 8719807]
- Trh has protein binding; input Trhr2 [physical interaction: PMID 11181534]
- Trh has thyrotropin-releasing hormone activity [sequence orthology: PMID 1323011]